A compound

Properties:
- Formula: C26H29NO2
- Exact mass: 387.2198
- Mol weight: 387.514

The compound described above: Droloxifene
KEGG compound C14296
Also called: 3-Hydroxytamoxifen

Comment:
- Same as: D03911

Cross-references:
- CAS: 82413-20-5
- PubChem: 17395296
- ChEBI: 34731
- NIKKAJI: J33.138D
